# Mitochondrial pyruvate carrier, fermentative isoform
Organism: Saccharomyces cerevisiae S288C
Complex Portal accession: CPX-302
Assembly: Heterodimer

The fermentative isoform of the mitochondrial pyruvate carrier resides in the mitochondrial inner membrane and mediates uptake of pyruvate into the mitochondrion during growth on fermentable carbon sources such as glucose.

Properties: The Mpc1 subunit has two transmembrane segments with a connecting loop that is in the mitochondrial intermembrane space (IMS); its N and C termini extend into the mitochondrial matrix. The Mpc2 subunit has three transmembrane segments; its N terminus and an internal loop are in the matrix, while its C terminus and an internal loop are in the IMS. The two subunits form a heterodimer. Mpc1 is expressed constitutively and is also a component of the respiratory isoform of the mitochondrial pyruvate carrier, while Mpc2 is expressed only during fermentative growth.

Gene Ontology: mitochondrial pyruvate transmembrane transport (GO:0006850); pyruvate transmembrane transporter activity (GO:0050833); inner mitochondrial membrane protein complex (GO:0098800)

Components:
1. MPC2 (Mitochondrial pyruvate carrier 2, UniProt P38857), 1 copy
2. MPC1 (Mitochondrial pyruvate carrier 1, UniProt P53157), 1 copy

Evidence: physical interaction evidence used in manual assertion (ECO:0000353); intact:EBI-11357847
References: PMID 22628554, PMID 22628558, PMID 25672363